Fluphenazine
Rattus norvegicus, Comparative Toxicogenomics Database, MeSH D005476

Fluphenazine results in decreased activity of protein:
- Alad (PMID 19486337)

Fluphenazine results in increased activity of protein:
- Cat (PMID 19486337)

Fluphenazine results in increased expression of mRNA:
- Tmprss2 (PMID 32808185)

Interactions in context:
- [Fluphenazine co-treated with diphenyldiselenide] results in decreased activity of ALAD protein (PMID 19486337)
- diphenyldiselenide inhibits the reaction [Fluphenazine results in increased activity of CAT protein] (PMID 19486337)
- Fluphenazine inhibits the reaction [NGF protein results in increased uptake of Calcium] (PMID 1374475)

Effects on cell and tissue processes:
- diphenyldiselenide inhibits the reaction [Fluphenazine results in increased membrane lipid catabolic process], in Liver (PMID 19486337)
- diphenyldiselenide inhibits the reaction [Fluphenazine results in increased membrane lipid catabolic process], in Kidney (PMID 19486337)
- Fluphenazine results in increased membrane lipid catabolic process, in Liver (PMID 19486337)
- Fluphenazine results in increased membrane lipid catabolic process, in Kidney (PMID 19486337)
- Fluphenazine results in increased positive regulation of cell death, in Liver, Cell Line, Tumor (PMID 25686698)
- diphenyldiselenide inhibits the reaction [Fluphenazine results in increased response to oxidative stress], in Liver (PMID 19486337)
- diphenyldiselenide inhibits the reaction [Fluphenazine results in increased response to oxidative stress], in Kidney (PMID 19486337)
- Fluphenazine results in increased response to oxidative stress, in Liver (PMID 19486337)
- Fluphenazine results in increased response to oxidative stress, in Kidney (PMID 19486337)
